SEED subsystem: tRNA modification Archaea Henri

Functional roles, each with the reactions it catalyses.

GTP cyclohydrolase I (EC 3.5.4.16) type 1
  rxn00299: H2O + GTP => Formate + H+ + 7,8-Dihydroneopterin 3'-triphosphate
  rxn00302: H2O + GTP <=> Formamidopyrimidine nucleoside triphosphate
  rxn03174: 2,5-Diamino-6-(5'-triphosphoryl-3',4'-trihydroxy-2'-oxopentyl)- amino-4-oxopyrimidine => H2O + 7,8-Dihydroneopterin 3'-triphosphate
  rxn03419: H2O + Formamidopyrimidine nucleoside triphosphate <=> Formate + H+ + 2,5-Diaminopyrimidine nucleoside triphosphate
  rxn03421: 2,5-Diaminopyrimidine nucleoside triphosphate <=> 2,5-Diamino-6-(5'-triphosphoryl-3',4'-trihydroxy-2'-oxopentyl)- amino-4-oxopyrimidine
GTP cyclohydrolase I (EC 3.5.4.16) type 2
  rxn00299: H2O + GTP => Formate + H+ + 7,8-Dihydroneopterin 3'-triphosphate
  rxn00302: H2O + GTP <=> Formamidopyrimidine nucleoside triphosphate
  rxn03174: 2,5-Diamino-6-(5'-triphosphoryl-3',4'-trihydroxy-2'-oxopentyl)- amino-4-oxopyrimidine => H2O + 7,8-Dihydroneopterin 3'-triphosphate
  rxn03419: H2O + Formamidopyrimidine nucleoside triphosphate <=> Formate + H+ + 2,5-Diaminopyrimidine nucleoside triphosphate
  rxn03421: 2,5-Diaminopyrimidine nucleoside triphosphate <=> 2,5-Diamino-6-(5'-triphosphoryl-3',4'-trihydroxy-2'-oxopentyl)- amino-4-oxopyrimidine
6-pyruvoyl tetrahydrobiopterin synthase (EC 4.2.3.12)
  rxn02986: 7,8-Dihydroneopterin 3'-triphosphate <=> Triphosphate + 6-Pyruvoyltetrahydropterin
tRNA pseudouridine synthase A (EC 4.2.1.70)
  rxn00776: Uracil + ribose-5-phosphate <=> H2O + Pseudouridine 5'-phosphate
Pyrimidine deaminase archaeal predicted (EC 3.5.4.26)
  rxn02475: H2O + H+ + 2,5-Diamino-6-(5'-phosphoribosylamino)-4-pyrimidineone => NH3 + 5-Amino-6--5-phosphoribosylaminouracil
tRNA (Guanine37-N1) -methyltransferase (EC 2.1.1.31)
  rxn13784: (nothing) <=> RNA transcription

Class: RNA Metabolism > RNA processing and modification